Reactions of EC class 1.4.7 outside named pathways (BKMS-react)

1. L-glutamate + 2 oxidized ferredoxin + H2O = NH3 + 2-oxoglutarate + 2 reduced ferredoxin + 2 H+
   enzyme: glutamate synthase (ferredoxin) (EC 1.4.7.1)
   note: natural substrates, generic, protein
   ids: MetaCyc RXN-12878; BRENDA BR49966
2. L-glutamine + 2-oxoglutarate + reduced ferredoxin + NADPH + H+ = L-glutamate + oxidized ferredoxin + NADP+
   enzyme: glutamate synthase (ferredoxin) (EC 1.4.7.1)
   note: natural substrates
   ids: BRENDA BS440293